Caption: HIF-1α regulates metabolic reprogramming of hypoxic cells. Pictorial representation of glucose metabolism in hypoxic cells. (1) HIF-1α shows the mechanism of transcriptional activation under hypoxic conditions in which the degradation mechanism of HIF-1α is hindered by inactivation of oxygen-sensing enzymes (PHD-2 and FIH-1) at low oxygen tension, which leads to stabilization and transactivation of HIF-1α-mediated phenotypic expression of several enzymes involved in glycolysis. Hypoxic cells perform catabolism and anabolism with respect to HIF-1α activity. (2) The pentose phosphate pathway is an anabolic process for cancer cell survival and development. Conversion of glucose 6-phosphate to ribose 5-phosphate and NADPH in the presence of the G6-PDH enzyme involved in the biosynthesis (fatty acid synthesis and de novo synthesis) and antioxidant systems. It helps in building blocks and prevents oxidative stress in newly divided and proliferated cells. (3) Glucose is catabolized by a series of upregulated glycolytic enzymes, mainly HK-2, PFK-L, PKM2, and LDHA, which participate in the conversion of glucose into lactate and energy production in the form of ATP. (4) Mitochondrial bypass of pyruvate promoted the Warburg effect in hypoxic cells and expressed PDK, which inhibits pyruvate conversion to acetyl-CoA and avoids oxidative phosphorylation, which gives energy to normal cells. (5) MCT-4 is a membrane transporter that is strongly expressed in hypoxic cells and is involved in the efflux mechanism of glycolysis end products, lactate and H+, to avoid intracellular acidosis by effluxing lactate and H+ from the intracellular region to the extracellular matrix and subsequently promotes glycolysis for energy fulfillment.
Paper: Regulation of Transactivation at C-TAD Domain of HIF-1α by Factor-Inhibiting HIF-1α (FIH-1): A Potential Target for Therapeutic Intervention in Cancer. Soniya Rani, et al. Oxid Med Cell Longev. 2022;2022:2407223. PMC9113874, F4
Pathway figure: Transactivation at C-TAD Domain of HIF-1A by Factor-Inhibiting HIF-1A (FIH-1): A Potential Target for Therapeutic Intervention in Cancer
